# Arle Borm (PW123602)

Organism: Colletotrichum fioriniae PJ7
Category: Drug Action

## Compounds and other labels in the diagram
1-Methylhistidine; tRNA(Ala)